NAADP
Homo sapiens, Comparative Toxicogenomics Database, MeSH C024376

NAADP results in increased activity of protein:
- MCOLN1 (PMID 21613607)

Interactions in context:
- [NAADP results in increased activity of MCOLN1 protein] which affects the localization of Calcium (PMID 21613607)
